Pathway figure: Non-Canonical Roles of Dengue Virus Non-Structural Proteins
Paper: Non-Canonical Roles of Dengue Virus Non-Structural Proteins. Julianna D. Zeidler, et al. Viruses. 2017 Mar;9(3):42. PMC5371797, F2a
Automatic matches of the figure's words to Homo sapiens gene names (unchecked): IKBKE, STAT3, TBK1, TYR, STAT1, STAT2, GAST, STAT4, IRF3, STAT6, STAT5A, STAT5B, CS, MAVS, MBL2, SGCG

Caption: Involvement of DENV NSPs in the evasion of host innate immune response. (A) Pathways of immune response affected by DENV NSPs. (1) Activation of the complement system is triggered by different pathways that converge to the cleavage of factor C3 by the protease C3 convertase. This enzyme formed by the association of two other cleavage products: C4b, a fragment of C4, and C2a, a fragment of C2. The cleavage of C4 and C2 may be catalyzed by two different pathways: the classical pathway, triggered by C1 binding to antigen-antibody complexes, or by the lectin pathway, in which a carbohydrate recognition receptor, such as mannose binding lectin (MBL), associates to a serine protease after binding to carbohydrates. One of the products of C3 cleavage, C3b, binds to C3 convertase changing its substrate specificity, so that the enzyme becomes a C5 convertase. The fragment C5b, generated from the cleavage of C5, binds to the infected cell membrane, initiating the assembly of a complex formed by C6, C7, C8, and C9, which promotes cell lysis. (2) Viral dsRNAs produced during the replication of RNA viruses are recognized by PRRs. Binding of dsRNA leads the cytosolic PPRs to associate with the mitochondrial antiviral signaling protein (MAVS) through its caspase-recruitment domain (CARD), recruiting the TANK-protein kinase 1 (TBK1) and IκB kinase-ε (IKKε). These kinases phosphorylate IRF-3, which forms homodimers or heterodimers with IRF-7, which, in turn, translocate to the nucleus, inducing the expression of type I IFN and pro-inflammatory cytokines. This pathway also includes the participation of the adaptor protein STING, which acts in mitochondrial-associated membrane (MAM) to mediate RIG-I downstream signaling. (3) Type I IFN-mediated antiviral responses occurs via the expression of several IFN-stimulated genes (ISGs). IFN binding to its heterodimeric IFN-α receptor (IFNAR1/2) activates Janus kinase 1 (JAK1) or tyrosine kinase 2 (TYK2), leading to the phosphorylation of the signal transducer and activator of transcription (STAT) proteins, which dimerize and translocate to the nucleus. STAT1–STAT2 heterodimer binds to IFN regulatory factor 9 (IRF9) and migrates to the nucleus, inducing the expression of ISGs through its binding to the IFN-stimulated response elements (ISRE). Type I and type II IFNs can also induce dimerization of STAT3, which translocate to the nucleus, where it binds to gamma-activated sequences (GAS), stimulating the production of both pro- and anti-inflammatory cytokines; (B) Participation of DENV NSPs in the evasion of the host immune response. (1) DENV NS1 inhibits complement activation by interacting with different components of the complement system, including C1 proenzyme, C1s, C4, C4b, and MBL. The formation of the complex C4-NS1-C1s/C1 results in degradation of C4, impairing the formation of C3 convertase. NS1 binding to MBL protects DENV against MBL-mediated virus neutralization by the lectin pathway of complement activation. (2) DENV NSPs impair the innate immune response mediated by viral dsRNA recognition. NS4B interacts with the CARD domain of MAVS, impairing its binding to the cytoplasmic PRRs. Moreover, this protein, by inducing the formation of convoluted membranes (CM) and promoting mitochondrial elongation, inhibits the translocation of PRRs to MAMs. NS2B/NS3 interacts with IKKε and cleaves STING and NS2A together with NS4B, inhibiting the phosphorylation of TBK1 and its substrate IRF3. These steps impair the activation of transcription factors IRF-3 and IRF-7. (3) DENV NSPs inhibit INF-stimulated signaling in different points. NS4B interacts with STAT1, blocking its phosphorylation, and NS5 mediates STAT2 degradation, so both proteins inhibit the expression of ISGs by interfering in ISRE activation. Additionally, NS1 interacts with STAT3, inhibiting the formation of its homodimers, thus preventing GAS-induced gene expression. Red arrows represent the events induced by NSPs, while dashed red arrows represent those ones that are blocked by NSPs. ER, endoplasmic reticulum; MT, mitochondria.
